Reaction: acetate + Rhamnogalacturonans-I = 3-O-acetyl-Rhamnogalacturns + H2O
Not balanced or not checked.
Compounds:
- acetate (MNXM26; chebi:30089), C2H3O2, charge -1, SMILES CC(=O)[O-]
- Rhamnogalacturonans-I (MNXM740404; seedM:cpd28101), C24H34O21*2, charge -2, SMILES [*]O[C@@H]1O[C@@H](C)[C@H](O)[C@@H](O)[C@H]1O[C@H]1O[C@H](C(=O)[O-])[C@H](O[C@@H]2O[C@@H](C)[C@H](O)[C@@H](O)[C@H]2O[C@H]2O[C@H](C(=O)[O-])[C@H](O[*])[C@H](O)[C@H]2O)[C@H](O)[C@H]1O
- 3-O-acetyl-Rhamnogalacturns (MNXM728657; seedM:cpd22038), C28H38O23*2, charge -2, SMILES [*]O[C@@H]1O[C@@H](C)[C@H](O)[C@@H](O)[C@H]1O[C@H]1O[C@H](C(=O)[O-])[C@H](O[C@@H]2O[C@@H](C)[C@H](O)[C@@H](O)[C@H]2O[C@H]2O[C@H](C(=O)[O-])[C@H](O[*])[C@H](OC(C)=O)[C@H]2O)[C@H](OC(C)=O)[C@H]1O
- H2O (WATER; mnx:WATER), H2O, charge 0, SMILES [H]O[H]

The same reaction in each source database:
- ModelSEED: H2O + 3-O-acetyl-Rhamnogalacturns = Acetate + Rhamnogalacturonans-I

Names: RGAE; RXN-12098.c; rhamnogalacturonan 2/3-O-acetyl-alpha-D-galacturonate O-acetylhydrolase; rhamnogalacturonan acetylesterase
EC numbers: 3.1.1.86 (rhamnogalacturonan acetylesterase)
Source identifiers: ModelSEED rxn22388
MetaNetX MNXR176266
